# O-Phosphoseryl-tRNA(Cys)
KEGG compound C17022

Properties
  Formula: C13H23NO15P2R2(C5H8O6PR)n

Reactions
  O-Phospho-L-serine + tRNA(Cys) + ATP <=> O-Phosphoseryl-tRNA(Cys) + Diphosphate + AMP (R08576, EC 6.1.1.27)
  O-Phosphoseryl-tRNA(Cys) + Hydrogen sulfide <=> L-Cysteinyl-tRNA(Cys) + Orthophosphate (R08577, EC 2.5.1.73)

Pathways
  Aminoacyl-tRNA biosynthesis (map00970)

Comment
  Generic compound in reaction hierarchy

Cross-references
  PubChem: 96023503
